Regulon: perR regulon
Organism: Bacillus subtilis 168
Source: CoryneRegNet 7
Regulator gene: BSU_08730, transcriptional regulator (Fur family)

Targets (7):
Operon starting at BSU_40090
  - ahpC (BSU_40090), alkyl hydroperoxide reductase (small subunit): site CTTGACAAAAAATATATATTAATTAATAATTCATATATAATTAGAATTATTATTGAAAGCGA, experimental (DBTBS), PMID 11532148
- fur (BSU_23520), transcriptional regulator for iron transport and metabolism: site TTATTTATCAGTTTATAATAATTATAGTTGGAA, experimental (DBTBS), PMID 12029044
Operon starting at BSU_28170
  - hemA (BSU_28170), glutamyl-tRNA reductase: site TTCTATGTTAGAATGATTATAAATTAAGATTGGGTGTTGGGG and AGAAACTATGTTATAATTATTATAAATAA, experimental (DBTBS), PMID 11532148
- katA (BSU_08820), vegetative catalase 1: site CTATTTTATAATAATTATAAAATAATATTGACTTTTTACTTAGAGATGATATTATGTT, experimental (DBTBS), PMID 11532148, 7559348, 7961428
- mrgA (BSU_32990), metalloregulation DNA-binding stress protein: site CTAAATTATAATTATTATAATTTAGTATTGATTTTTATTTAGTATATGATATAA, experimental (DBTBS), PMID 11532148
Operon starting at BSU_03480
  - srfAA (BSU_03480), surfactin synthetase: site TTTAAAAATTTTTATTTTTCTGTAAATAATGTTTAGTGGAAATGATTGCGG, experimental (DBTBS), PMID 16166527
- perR (BSU_08730), transcriptional regulator (Fur family): site TTACACTAATTATAAACATTACAATG and TTATAAACATTACAATGTAAGAA, experimental (DBTBS), PMID 12029044
